# CLB2

Organism: Saccharomyces cerevisiae
Source: iPTMnet
Note: the organism is that of the substrates

Substrates (phosphorylation sites) (130):
- ALB1 (Alb1p): S80 (PhosphoGRID); PMID 19779198
- YDR239C (uncharacterized protein): S63 (PhosphoGRID); PMID 17563356, 18407956, 19779198, 21177495
- ECM21 (Ecm21p): S33 (PhosphoGRID); PMID 19779198, 19795423, 19823750, 21177495
- SLA1 (cytoskeletal protein-binding protein SLA1): S437 (PhosphoGRID); PMID 17563356, 18407956, 19684113, 19779198, 20702584, 21177495
- REF2 (RNA-processing protein REF2): S245 (PhosphoGRID); PMID 17330950, 19779198, 19795423, 19823750
- MLF3 (Mlf3p): S180 (PhosphoGRID); S183 (PhosphoGRID); S265 (PhosphoGRID); S297 (PhosphoGRID); S79 (PhosphoGRID); PMID 18407956, 19779198, 19684113, 21177495, 11875433, 19795423, 19823750
- WSC4 (Wsc4p): S541 (PhosphoGRID); PMID 19779198
- TFA2 (transcription factor TFIIE subunit TFA2): S97 (PhosphoGRID); PMID 19779198, 19795423, 19823750, 20702584, 21177495
- SEG1 (Seg1p): S658 (PhosphoGRID); T675 (PhosphoGRID); PMID 18407956, 19779198, 17287358, 17563356, 20702584, 21177495
- PAR32 (Par32p): S148 (PhosphoGRID); S246 (PhosphoGRID); PMID 19684113, 19779198, 21177495, 15665377, 17330950, 18407956, 19795423, 19823750, 20702584, 21126336
- EPO1 (Epo1p): S586 (PhosphoGRID); PMID 19779198
- NUP159 (FG-nucleoporin NUP159): S854 (PhosphoGRID); PMID 19779198
- MOB1 (Mob1p): S80 (PhosphoGRID); PMID 11875433, 17330950, 17563356, 18407956, 19779198, 20489023, 20702584, 21126336, 21177495
- WHI5 (transcriptional repressor WHI5): S161 (PhosphoGRID); S59 (PhosphoGRID); S62 (PhosphoGRID); T57 (PhosphoGRID); PMID 15210110, 17563356, 18407956, 19172996, 19684113, 19779198, 21177495, 15665377, 19795423, 19823750, 21126336
- PBP1 (Pbp1p): S436 (PhosphoGRID); PMID 17330950, 18407956, 19823750, 20702584, 21177495
- POM34 (Pom34p): T221 (PhosphoGRID); PMID 19779198
- RGA1 (GTPase-activating protein RGA1): S291 (PhosphoGRID); PMID 19779198
- PTK2 (protein kinase PTK2): S69 (PhosphoGRID); S784 (PhosphoGRID); PMID 19684113, 19779198, 20489023, 18407956, 21177495
- YSC84 (Ysc84p): S311 (PhosphoGRID); PMID 18407956, 19779198, 20702584
- SPA2 (Spa2p): S1080 (PhosphoGRID); S254 (PhosphoGRID); S274 (PhosphoGRID); S585 (PhosphoGRID); S646 (PhosphoGRID); S937 (PhosphoGRID); S961 (PhosphoGRID); S979 (PhosphoGRID); PMID 15665377, 17563356, 19779198, 19795423, 19823750, 17287358, 17330950, 18407956, 20702584, 21126336, 21177495, 19684113
- ZRG17 (Zn(2+) transporter ZRG17): S58 (PhosphoGRID); PMID 19779198
- CSA1 (Csa1p): S170 (PhosphoGRID); S175 (PhosphoGRID); PMID 18407956, 19684113, 19779198, 20702584, 21177495, 17563356
- BUD2 (GTPase-activating protein BUD2): S1066 (PhosphoGRID); PMID 19779198, 19795423, 19823750
- TDA11 (Tda11p): S244 (PhosphoGRID); S29 (PhosphoGRID); T236 (PhosphoGRID); PMID 15665377, 18407956, 19779198, 21126336, 21177495, 19684113, 17563356, 20702584
- HOS4 (Hos4p): S290 (PhosphoGRID); PMID 19779198
- BUD3 (Bud3p): S1515 (PhosphoGRID); S1549 (PhosphoGRID); PMID 18407956, 19779198
- RGA2 (GTPase-activating protein RGA2): S763 (PhosphoGRID); S770 (PhosphoGRID); S772 (PhosphoGRID); PMID 17330950, 17563356, 17853895, 18407956, 19684113, 19779198, 19795423, 19823750, 20702584, 21177495
- FAR1 (cyclin-dependent protein serine/threonine kinase inhibiting protein FAR1): T15 (PhosphoGRID); PMID 19779198
- SIR4 (chromatin-silencing protein SIR4): S342 (PhosphoGRID); S389 (PhosphoGRID); PMID 18407956, 19779198
- SWI5 (DNA-binding transcription factor SWI5): S492 (PhosphoGRID); S505 (PhosphoGRID); S522 (PhosphoGRID); S664 (PhosphoGRID); PMID 15665377, 18407956, 19684113, 19779198, 19795423, 19823750, 20702584, 21177495, 9774660, 17287358, 17563356, 1652372 and 1 more
- NDD1 (Ndd1p): T319 (PhosphoGRID); PMID 12865300
- ULP2 (SUMO protease ULP2): S984 (PhosphoGRID); PMID 19779198, 20702584
- EXO84 (exocyst subunit EXO84): S31 (PhosphoGRID); T28 (PhosphoGRID); PMID 17563356, 19779198
- RAD53 (serine/threonine/tyrosine protein kinase RAD53): S774 (PhosphoGRID); PMID 15972895, 17563356, 18407956, 19801655, 20489023
- ALR1 (Mg(2+) transporter ALR1): T143 (PhosphoGRID); PMID 19779198
- HEH2 (Heh2p): S123 (PhosphoGRID); PMID 19779198, 20702584
- ASK1 (Ask1p): S250 (PhosphoGRID); PMID 12408861, 12695666, 19795423, 19823750
- DNA2 (bifunctional ATP-dependent DNA helicase/ssDNA endodeoxyribonuclease DNA2): S237 (PhosphoGRID); PMID 17563356, 18407956, 19684113, 19779198, 20702584
- TFG2 (transcription factor IIF subunit TFG2): S28 (PhosphoGRID); PMID 17287358, 18407956, 19779198, 19795423, 19823750
- GCS1 (GTPase-activating protein GCS1): T170 (PhosphoGRID); PMID 11875433, 17563356, 18407956, 19779198, 21177495
- NET1 (Net1p): S1032 (PhosphoGRID); S1056 (PhosphoGRID); S447 (PhosphoGRID); S452 (PhosphoGRID); T1042 (PhosphoGRID); T676 (PhosphoGRID); PMID 17330950, 18407956, 19779198, 19795423, 19823750, 20702584, 21126336, 21177495, 19684113, 20489023, 17563356, 17287358
- ALY2 (Aly2p): S176 (PhosphoGRID); PMID 19779198
- TSC11 (TORC2 complex subunit TSC11): T28 (PhosphoGRID); PMID 19779198
- CDC27 (anaphase promoting complex subunit CDC27): S267 (PhosphoGRID); S328 (PhosphoGRID); T304 (PhosphoGRID); T351 (PhosphoGRID); T397 (PhosphoGRID); PMID 10871279
- GAC1 (protein phosphatase regulator GAC1): S66 (PhosphoGRID); PMID 19779198
- RRD1 (peptidylprolyl isomerase RRD1): S341 (PhosphoGRID); PMID 18407956, 19779198
- SCS2 (phosphatidylinositol-binding protein SCS2): T204 (PhosphoGRID); PMID 19779198, 21177495
- BNI4 (Bni4p): T410 (PhosphoGRID); PMID 19779198
- RLF2 (Rlf2p): S515 (PhosphoGRID); PMID 17563356, 19779198, 21177495
- BUD8 (Bud8p): S413 (PhosphoGRID); T411 (PhosphoGRID); PMID 19779198
- TAF4 (Taf4p): S36 (PhosphoGRID); PMID 17287358, 17330950, 18407956, 19779198, 19795423, 19823750, 21177495
- BCK1 (mitogen-activated protein kinase kinase kinase BCK1): S816 (PhosphoGRID); PMID 17287358, 19779198
- SUM1 (Sum1p): S738 (PhosphoGRID); PMID 18407956, 19779198, 20702584
- MDS3 (Mds3p): S1387 (PhosphoGRID); PMID 19779198
- RGC1 (Rgc1p): S969 (PhosphoGRID); S975 (PhosphoGRID); PMID 19779198, 18407956, 20489023
- VNX1 (calcium/hydrogen antiporter): S121 (PhosphoGRID); T118 (PhosphoGRID); PMID 17330950, 18407956, 19520826, 19684113, 19779198, 19795423, 19823750
- ROM2 (Rho family guanine nucleotide exchange factor ROM2): S171 (PhosphoGRID); PMID 19779198
- NUP60 (FG-nucleoporin NUP60): S222 (PhosphoGRID); PMID 19779198
- CDC3 (septin CDC3): S503 (PhosphoGRID); S509 (PhosphoGRID); PMID 12429908, 15665377, 19684113, 19779198, 19795423, 19823750, 20702584, 21177495, 17330950, 18407956, 20489023
- GFD1 (Gfd1p): S111 (PhosphoGRID); PMID 17330950, 18407956, 19779198, 19795423, 19823750, 20702584, 21177495
- PSY4 (Psy4p): S434 (PhosphoGRID); PMID 15665377, 17563356, 19779198
- SMC4 (condensin subunit SMC4): S113 (PhosphoGRID); S117 (PhosphoGRID); S128 (PhosphoGRID); PMID 19779198, 21177495
- BLM10 (proteasome activator BLM10): S29 (PhosphoGRID); PMID 17287358, 19779198, 19795423, 19823750, 20702584, 21177495
- SSD1 (mRNA-binding translational repressor SSD1): S267 (PhosphoGRID); PMID 18407956, 19684113, 19779198, 21126336, 21177495
- PHO84 (phosphate transporter PHO84): S579 (PhosphoGRID); PMID 17330950, 18407956, 19779198
- YNL058C (uncharacterized protein): S292 (PhosphoGRID); PMID 17563356, 19779198
- DBF2 (serine/threonine-protein kinase DBF2): S51 (PhosphoGRID); S53 (PhosphoGRID); S83 (PhosphoGRID); PMID 19779198
- RPL12B (60S ribosomal protein uL11 RPL12B): S38 (PhosphoGRID); PMID 11875433, 15665377, 17563356, 18407956, 19684113, 19779198, 19795423, 19823750, 21177495
- FIR1 (Fir1p): S375 (PhosphoGRID); PMID 19779198
- LRS4 (Lrs4p): S146 (PhosphoGRID); S230 (PhosphoGRID); PMID 18407956, 19779198, 17563356, 20702584
- FKH2 (forkhead family transcription factor FKH2): S708 (PhosphoGRID); S833 (PhosphoGRID); PMID 19779198, 17563356, 18407956, 19795423, 19823750, 21177495
- CHS2 (chitin synthase CHS2): S100 (PhosphoGRID); S60 (PhosphoGRID); S86 (PhosphoGRID); PMID 19779198, 20702584, 21177495, 19684113, 11875433, 17563356, 18407956
- YLL032C (uncharacterized protein): S762 (PhosphoGRID); PMID 17287358, 18407956, 19684113, 19779198, 20702584, 21177495
- CBK1 (serine/threonine protein kinase CBK1): T109 (PhosphoGRID); T93 (PhosphoGRID); PMID 18407956, 19779198
- GYL1 (Gyl1p): T17 (PhosphoGRID); PMID 17330950, 18407956, 19779198
- KEL1 (Kel1p): S67 (PhosphoGRID); PMID 15665377, 18407956, 19779198, 19795423, 19823750, 20702584, 21177495
- SPC29 (Spc29p): S59 (PhosphoGRID); PMID 17287358, 19779198, 20702584, 21177495
- YGR237C (uncharacterized protein): S117 (PhosphoGRID); PMID 19684113, 19779198, 21177495
- LTE1 (mitotic regulator LTE1): S212 (PhosphoGRID); PMID 19779198
- GIC2 (Gic2p): S337 (PhosphoGRID); PMID 15665377, 17563356, 18407956, 19779198
- OCA5 (Oca5p): S6 (PhosphoGRID); PMID 19779198
- KIC1 (putative serine/threonine protein kinase KIC1): S735 (PhosphoGRID); PMID 19779198, 20702584
- RSC2 (Rsc2p): S682 (PhosphoGRID); PMID 15665377, 17330950, 18407956, 19684113, 19779198, 20702584, 21126336, 21177495
- KAR3 (Kar3p): S21 (PhosphoGRID); PMID 18407956, 19779198, 21177495
- IPL1 (aurora kinase): S76 (PhosphoGRID); PMID 12408861, 19779198
- FIN1 (Fin1p): S36 (PhosphoGRID); S74 (PhosphoGRID); PMID 17173039, 19779198, 19948764, 20702584, 17287358, 18407956
- PPZ1 (salt homeostasis regulator): S265 (PhosphoGRID); T261 (PhosphoGRID); PMID 17330950, 19779198
- TCO89 (Tco89p): S546 (PhosphoGRID); PMID 17330950, 19779198, 19795423, 19823750
- SLI15 (Sli15p): S268 (PhosphoGRID); PMID 17287358, 19779198
- POG1 (Pog1p): S168 (PhosphoGRID); PMID 19779198, 21177495
- MSH6 (mismatch repair ATPase MSH6): S228 (PhosphoGRID); PMID 19779198
- SIZ1 (SUMO ligase SIZ1): S132 (PhosphoGRID); S139 (PhosphoGRID); PMID 18407956, 19779198, 17563356
- SAC7 (GTPase-activating protein SAC7): S46 (PhosphoGRID); PMID 17287358, 17330950, 19779198
- IGO2 (phosphatase regulator): S128 (PhosphoGRID); PMID 17563356, 19684113, 19779198, 21177495
- CDC16 (anaphase promoting complex subunit CDC16): S103 (PhosphoGRID); S44 (PhosphoGRID); S59 (PhosphoGRID); S95 (PhosphoGRID); T115 (PhosphoGRID); T406 (PhosphoGRID); PMID 10871279
- ACF4 (Acf4p): S62 (PhosphoGRID); T49 (PhosphoGRID); PMID 17563356, 18407956, 19684113, 19779198, 20702584, 21177495, 17287358, 19795423, 19823750
- IQG1 (Iqg1p): S354 (PhosphoGRID); PMID 17563356, 19779198
- TOS4 (Tos4p): S98 (PhosphoGRID); PMID 17287358, 17563356, 19779198
- RFC1 (replication factor C subunit 1): T48 (PhosphoGRID); PMID 19779198
- MCM3 (MCM DNA helicase complex subunit MCM3): S781 (PhosphoGRID); PMID 11875433, 17287358, 17563356, 18407956, 19684113, 19779198, 20702584, 21070963, 21177495
- ATG45 (Atg45p): S107 (PhosphoGRID); PMID 19779198
- TEM1 (Ras family GTPase TEM1): S240 (PhosphoGRID); PMID 19684113, 19779198, 21126336
- MUK1 (guanine nucleotide exchange factor MUK1): S245 (PhosphoGRID); PMID 18407956, 19779198, 19795423, 19823750, 20702584, 21177495
- AKL1 (serine/threonine protein kinase AKL1): S504 (PhosphoGRID); S801 (PhosphoGRID); PMID 17287358, 18407956, 19684113, 19779198, 20702584, 21177495, 17330950, 19795423, 19823750, 20489023
- DBF4 (protein serine/threonine kinase activating protein DBF4): S11 (PhosphoGRID); PMID 18407956, 19779198
- YCL019W (gag-pol fusion protein): S1014 (PhosphoGRID); PMID 17330950, 19779198
- NUR1 (Nur1p): S441 (PhosphoGRID); T446 (PhosphoGRID); PMID 17287358, 19779198, 19795423, 19823750
- KIN2 (serine/threonine protein kinase KIN2): S24 (PhosphoGRID); PMID 18407956, 19779198, 20489023
- STE20 (mitogen-activated protein kinase kinase kinase kinase STE20): S502 (PhosphoGRID); T203 (PhosphoGRID); T512 (PhosphoGRID); PMID 10359756, 18407956, 19779198, 19795423, 19823750, 20489023, 20702584, 17330950, 17563356, 21177495
- BOI2 (Boi2p): S652 (PhosphoGRID); PMID 15665377, 17330950, 19779198, 20702584
- KIN4 (putative serine/threonine protein kinase KIN4): S460 (PhosphoGRID); PMID 17330950, 19779198
- CDC5 (polo kinase CDC5): T242 (PhosphoGRID); T70 (PhosphoGRID); PMID 16303563, 18407956, 19779198, 19795423, 19823750
- PPZ2 (salt homeostasis regulator): S299 (PhosphoGRID); S310 (PhosphoGRID); PMID 19779198, 20702584, 20489023
- CDC23 (anaphase promoting complex subunit CDC23): S59 (PhosphoGRID); PMID 10871279, 18407956
- DOT6 (Dot6p): S487 (PhosphoGRID); S491 (PhosphoGRID); PMID 17330950, 19684113, 19779198, 20702584, 21177495, 18407956
- INP53 (phosphatidylinositol-3-/phosphoinositide 5-phosphatase INP53): T988 (PhosphoGRID); PMID 18407956, 19779198, 20702584, 21177495
- SAK1 (serine/threonine protein kinase SAK1): S966 (PhosphoGRID); PMID 19779198, 19795423, 19823750, 20702584
- CUE5 (ubiquitin-binding protein CUE5): T364 (PhosphoGRID); PMID 11875433, 17563356, 18407956, 19684113, 19779198, 19795423, 19823750, 21177495
- CAF120 (Caf120p): S510 (PhosphoGRID); S518 (PhosphoGRID); S556 (PhosphoGRID); PMID 17287358, 19779198, 19795423, 19823750
- ABP1 (Abp1p): S169 (PhosphoGRID); T165 (PhosphoGRID); T181 (PhosphoGRID); PMID 11875433, 15665377, 17287358, 17330950, 17563356, 18407956, 19684113, 19779198, 19795423, 19823750, 20702584, 21177495 and 1 more
- TGL4 (triacylglycerol lipase): T675 (PhosphoGRID); PMID 19150427, 19779198
- GIN4 (protein kinase GIN4): S460 (PhosphoGRID); PMID 15665377, 18407956, 19779198, 19795423, 19823750, 20489023, 20702584
- MIG1 (transcription factor MIG1): S264 (PhosphoGRID); PMID 19684113, 19779198, 21177495
- ACE2 (DNA-binding transcription factor ACE2): S385 (PhosphoGRID); S392 (PhosphoGRID); S428 (PhosphoGRID); S564 (PhosphoGRID); T259 (PhosphoGRID); T486 (PhosphoGRID); T501 (PhosphoGRID); PMID 19684113, 19779198, 21177495, 17287358, 20702584
- LIF1 (Lif1p): S261 (PhosphoGRID); PMID 17563356, 19779198, 20489023
- STE5 (Ste5p): S329 (PhosphoGRID); PMID 17330950, 19779198
- AVO2 (Avo2p): S315 (PhosphoGRID); PMID 19779198
- SRC1 (Src1p): S80 (PhosphoGRID); S85 (PhosphoGRID); T241 (PhosphoGRID); T291 (PhosphoGRID); PMID 17330950, 17563356, 19779198, 20702584, 19795423, 19823750
- TCB3 (Tcb3p): S1373 (PhosphoGRID); PMID 19779198
- INP52 (phosphatidylinositol-3-/phosphoinositide 5-phosphatase INP52): S1005 (PhosphoGRID); S1016 (PhosphoGRID); PMID 15665377, 17330950, 19684113, 19779198, 19795423, 19823750, 21177495
